Reaction: H2O + cis-3-((1-Carboxyethenyl)oxy)-4-cyclohexene-1-carboxylic acid <-> Pyruvate + 4-Cyclohexene-3-hydroxy-1-carboxylic acid (SABIO-RK)

Escherichia coli: isochorismatase (EC 3.3.2.1), entB (P0ADI4). Source: Subcloning of the enterobactin biosynthetic gene entB: expression, purification, characterization, and substrate specificity of isochorismatase (PMID 2139796).
  H2O + cis-3-((1-Carboxyethenyl)oxy)-4-cyclohexene-1-carboxylic acid => 4-Cyclohexene-3-hydroxy-1-carboxylic acid + Pyruvate; recombinant; pH 7.01, 37 °C; kcat/Km(cis-3-((1-Carboxyethenyl)oxy)-4-cyclohexene-1-carboxylic acid) 5.833e+04 M^-1 s^-1, kcat 16.33 s^-1, Km(cis-3-((1-Carboxyethenyl)oxy)-4-cyclohexene-1-carboxylic acid) 0.00028 M